MNXR112123: S-palmitoylprotein hydrolase

Reaction: hexadecanoate (MNXM108) + H(+) (MNXM1) + [Protein]-L-cysteine (MNXM73306) = S-Palmitoylprotein (MNXM12919) + H2O (WATER)
Mass and charge balanced.
Compounds:
- hexadecanoate (MNXM108; chebi:7896), C16H31O2, charge -1, SMILES CCCCCCCCCCCCCCCC(=O)[O-]
- H(+) (MNXM1; mnx:PROTON), H, charge 1, SMILES [H+]
- [Protein]-L-cysteine (MNXM73306; keggC:C02743), C4H6N2O2S*2, charge 0, SMILES [*]NC(=O)[C@H](CS)NC([*])=O
- S-Palmitoylprotein (MNXM12919; chebi:80958), C20H36N2O3S*2, charge 0, SMILES [*]NC(=O)[C@H](CSC(=O)CCCCCCCCCCCCCCC)NC([*])=O
- H2O (WATER; mnx:WATER), H2O, charge 0, SMILES [H]O[H]
EC numbers: 3.1.2.22 (palmitoyl-protein hydrolase)

The same reaction in each source database:
- KEGG R08602 (S-palmitoylprotein hydrolase): S-Palmitoylprotein + H2O <=> Hexadecanoic acid + [Protein]-L-cysteine
- ModelSEED rxn14027 (S-palmitoylprotein hydrolase; R08602): H2O + S-Palmitoylprotein = H+ + Palmitate + Protein L-cysteine
